# 1-naphthylpiperazine
Type: synthetic organic

Targets:
- 5-HT1A receptor [HTR1A] (agonist, full agonist; pKi 8.0; human; PMID 9397179)
- 5-HT1B receptor [HTR1B] (agonist, full agonist; pKi 7.7-7.9; human; PMID 9397179, 1565658, 8863519)
- 5-HT1D receptor [HTR1D] (agonist, full agonist; pKi 8.1-8.2; human; PMID 9397179, 1565658)
- 5-ht1e receptor [HTR1E] (antagonist; pKi 6.7-7.0; human; PMID 8863519, 8380639, 14744596)
- 5-HT1F receptor [HTR1F] (antagonist; pKi 7.3; human; PMID 8380639, 9225282)
- 5-HT2B receptor [HTR2B] (antagonist; pKi 8.4-9.0; human; PMID 8078486, 9459568)
- 5-HT2B receptor [Htr2b] (antagonist; pKi 8.3-8.4; rat; PMID 8078486, 8450835)
- 5-HT6 receptor [Htr6] (agonist, full agonist; pKi 7.0; rat; PMID 7680751)
- 5-HT7 receptor [Htr7] (agonist, full agonist; pKi 7.5-7.7; rat; PMID 8394362)
- 5-HT7 receptor [HTR7] (agonist, full agonist; pKi 7.1; human; PMID 8226867)